SC 560
Mus musculus, Comparative Toxicogenomics Database, MeSH C115461

SC 560 affects the cleavage of protein:
- App (PMID 14690522)

SC 560 results in decreased activity of protein:
- Ptgs1 (PMID 15718289)

Interactions in context:
- SC 560 promotes the reaction [Carbon Tetrachloride results in increased expression of ALOX5 protein] (PMID 25432964)
- SC 560 promotes the reaction [Carbon Tetrachloride results in increased expression of BAK1 protein] (PMID 25432964)
- SC 560 promotes the reaction [Carbon Tetrachloride results in increased expression of BCL2 protein] (PMID 25432964)
- SC 560 promotes the reaction [Carbon Tetrachloride results in increased cleavage of CASP3 protein] (PMID 25432964)
- SC 560 promotes the reaction [Carbon Tetrachloride results in increased cleavage of CASP8 protein] (PMID 25432964)
- SC 560 promotes the reaction [Carbon Tetrachloride results in decreased expression of CAT mRNA] (PMID 25432964)
- SC 560 promotes the reaction [Carbon Tetrachloride results in increased expression of CCL2 protein] (PMID 25432964)
- SC 560 promotes the reaction [Carbon Tetrachloride results in decreased expression of CEBPA protein] (PMID 25432964)
- [SC 560 results in decreased activity of PTGS1 protein] which results in decreased expression of COL10A1 mRNA (PMID 27050768)
- [SC 560 results in decreased activity of PTGS1 protein] which results in decreased expression of COL10A1 protein (PMID 27050768)
- [SC 560 results in decreased activity of PTGS1 protein] which results in decreased expression of COL2A1 mRNA (PMID 27050768)
- [SC 560 results in decreased activity of PTGS1 protein] which results in decreased expression of COL2A1 protein (PMID 27050768)
- SC 560 promotes the reaction [Carbon Tetrachloride results in increased expression of FASL protein] (PMID 25432964)
- SC 560 promotes the reaction [Carbon Tetrachloride results in decreased expression of GPX1 mRNA] (PMID 25432964)
- SC 560 promotes the reaction [Carbon Tetrachloride results in increased expression of IL1B protein] (PMID 25432964)
- SC 560 promotes the reaction [Carbon Tetrachloride results in increased expression of IL6 protein] (PMID 25432964)
- SC 560 promotes the reaction [Carbon Tetrachloride results in increased expression of LTC4S mRNA] (PMID 25432964)
- SC 560 promotes the reaction [Carbon Tetrachloride results in increased degradation of and results in decreased expression of NFKBIA protein] (PMID 25432964)
- SC 560 promotes the reaction [Carbon Tetrachloride results in increased expression of NOS2 protein] (PMID 25432964)
- SC 560 inhibits the reaction [Carbon Tetrachloride results in increased expression of OSM mRNA] (PMID 25432964)
- SC 560 inhibits the reaction [Carbon Tetrachloride results in increased expression of OSMR mRNA] (PMID 25432964)
- [SC 560 results in decreased activity of PTGS1 protein] which results in decreased abundance of Dinoprostone (PMID 27050768)
- [SC 560 results in decreased activity of PTGS1 protein] which results in decreased expression of SOX9 mRNA (PMID 27050768)
- [SC 560 results in decreased activity of PTGS1 protein] which results in decreased expression of SOX9 protein (PMID 27050768)
- SC 560 promotes the reaction [Carbon Tetrachloride results in increased expression of PTGS2 protein] (PMID 25432964)
- SC 560 inhibits the reaction [Carbon Tetrachloride results in increased phosphorylation of STAT3 protein] (PMID 25432964)
- SC 560 inhibits the reaction [Carbon Tetrachloride results in increased expression of TIMP1 protein] (PMID 25432964)
- SC 560 promotes the reaction [Carbon Tetrachloride results in increased expression of TNF protein] (PMID 25432964)

Effects on cell and tissue processes:
- SC 560 results in increased leukocyte tethering or rolling, in Testis, Muscles (PMID 18823975)
- SC 560 promotes the reaction [Carbon Tetrachloride results in increased positive regulation of apoptotic process], in Liver (PMID 25432964)
